A biochemical reaction

[Equation]
Inosine 5'-tetraphosphate + H2O <=> ITP + Orthophosphate

[Compounds]
- H2O (C00001, H2O)
- Orthophosphate (C00009, H3PO4)
- ITP (C00081, C10H15N4O14P3)
- Inosine 5'-tetraphosphate (C03614, C10H16N4O17P4)

[Substrate-product pairs]
- ITP / Inosine 5'-tetraphosphate (RC00002)

[Pathways]
- Purine metabolism (map00230)
- Metabolic pathways (map01100)

This reaction is inosine 5'-tetraphosphate phosphohydrolase.
KEGG reaction R00723

[Enzymes]
- adenosine-tetraphosphatase (EC 3.6.1.14)
